EC 2.8.1.7: cysteine desulfurase (BRENDA) (part 1 of 5)
BRENDA pathways: alanine metabolism
KEGG pathways: Thiamine metabolism
MetaCyc pathways: L-alanine biosynthesis III; [2Fe-2S] iron-sulfur cluster biosynthesis; bis(guanylyl molybdopterin) cofactor sulfurylation; cytidylyl molybdenum cofactor sulfurylation; molybdopterin biosynthesis; tRNA-uridine 2-thiolation and selenation (bacteria); thiazole component of thiamine diphosphate biosynthesis I

Protein:
- Escherichia coli, Azotobacter vinelandii, Haemophilus influenzae, Homo sapiens, Mus musculus, Pseudomonas aeruginosa, Saccharomyces cerevisiae, Arabidopsis thaliana, Bacteria, Dickeya chrysanthemi, Ruminococcus flavefaciens, Escherichia coli MC1061, Klebsiella pneumoniae, Acidithiobacillus ferrooxidans, Bacillus subtilis, Helicobacter pylori, Bacillus subtilis PS832, Thermococcus kodakarensis, Mycobacterium tuberculosis, Mycobacterium tuberculosis Rv3025c, Trypanosoma brucei, Agrobacterium tumefaciens, Mycoplasma pneumoniae, Lentinula edodes, Sulfobacillus acidophilus, Sulfobacillus acidophilus TPY, Chlamydia psittaci, Vibrio cyclitrophicus [Kiyasu 2000, Mihara 2002a, Cupp-Vickery 2003, Leon 2002, Frazzon 2003, Kispal 1999, Lacourciere 1998, Land 1998, Lauhon 2002, Loiseau 2003, Mihara 2002b, Zheng 1993, Mihara 2000, Nilsson 2002, Outten 2003, Yang 2002, Zheng 1994, Schwartz 2000, Kirby 1998, Forlani 2005, Lauhon 2004, Canal 2007, Ye 2006, Layer 2007, Zhao 2007]
- further papers [Biederbick 2006, Onder 2006, Van Hoewyk 2007, Sendra 2007, Zhang 2010, Adinolfi 2009, WU 2008, Hidese 2011, Pandey 2012, Selbach 2010, Albrecht 2011, Kim 2013a, Marelja 2013, Song 2012, Kim 2012, Hidese 2014, Terali 2013, Rybniker 2014, Dai 2015, Kovarova 2014, Singh 2013, Pandey 2013, Bhubhanil 2014, Grosshennig 2016, Liu 2015]
- further papers [Wang 2017, Wang 2019, Wen 2019, Liu 2020]
- 3 cysteine desulfurases: IscS, CsdB and CSD; Escherichia coli [Kurihara 2003]
- M5a1; Klebsiella pneumoniae, Klebsiella pneumoniae M5a1 [Kiyasu 2000]
- MC1061; Escherichia coli, Escherichia coli MC1061 [Lauhon 2000]
- PCC6714; Synechocystis sp., Synechocystis sp. PCC6714 [Mihara 2002a]
- PCC6803; Synechocystis sp. [Kato 2000]
- TG1; Escherichia coli, Escherichia coli TG1 [Loiseau 2003]
- W303-1A, Gal-NFS1, Gal-ATM1, Gal-YAH1; Saccharomyces cerevisiae [Muhlenhoff 2004]
- W303-1B and YN101; Saccharomyces cerevisiae [Nakai 2004]
- YPH499as WT, GAL10-ISD11 as Isd11-depleted strain; Saccharomyces cerevisiae, Saccharomyces cerevisiae Isd11-depleted [Adam 2006]
- cytosolic isoform, overexpression in Pichia pastoris; Homo sapiens [Li 2006]
- expression in Escherichia coli BL21(DE3); Rhodobacter capsulatus [Neumann 2007]
- recombinat enzyme; Escherichia coli [Wu 2008]
- serovar Typhimurium strain TR970; Salmonella enterica [Nilsson 2002]
- serovar typhimurium; Salmonella enterica [Lundgren 2006]
- strain ATCC 23270, expression in Escherichia coli BL21 (DE3); Acidithiobacillus ferrooxidans [Zeng 2007]
- strain DH5a and mutant desulfurase deficient strains csdA::Kn, csdB::Kn, ascS::Kn; Escherichia coli, Escherichia coli DH5-alpha [Rojas 2005]
- strain PCC 6803; Synechocystis sp. [Kessler 2004, Behshad 2004, Behshad 2009]
- wild-type strain and iscS mutant strain; Escherichia coli [Mihara 2008]
- csd (Q55793) (strain PCC 6803); Synechocystis sp. [Tirupati 2004]
- csdA (Q46925); Escherichia coli [Kim 2013b]
- dndA (A7TUX7); Streptomyces lividans [Chen 2012]
- dndA (Q460H9) (recombinant protein; dndA (Q460H9): expression in Escherichia coli BL21(DE3) pLysE, expression vector pET15b); Streptomyces lividans [You 2007]
- iscS2 (O29689); Archaeoglobus fulgidus [Yamanaka 2013]
- iscS2 (Q18BE4); Clostridioides difficile, Clostridioides difficile 630 [Giordano 2018]
- mnmA (P25745); Escherichia coli [Kambampati 2003]
- Nfs1 (Q99P39) (weanling male wistar); Rattus norvegicus [Liew 2005]
- NFS1 (Q9Y697); Homo sapiens [Cai 2017]
- Nfs1 (Q9Z1J3); Mus musculus [Fosset 2006]
- NIFS1 (O49543), NFS2 (Q93WX6) (NIFS1 (O49543): isoform Nfs1; ecotype Columbia Col-0; NFS2 (Q93WX6): isoform Nfs2; ecotype Columbia Col-0); Arabidopsis thaliana [Turowski 2012]
- Q8WQX4; Cryptosporidium parvum [LaGier 2003]
- Q8YU59; Nostoc sp. PCC 7120 = FACHB-418 [Banerjee 2017]
- sufS (D4GYV5); Haloferax volcanii, Haloferax volcanii DSM 3757 [Zafrilla 2010]
- sufS (O32164); Bacillus subtilis [Blauenburg 2016]
- sufS (P77444); Escherichia coli [Lima 2002, Dunkle 2020, Dunkle 2019]
- Tb11.55.0013 (Q386Y7); Trypanosoma brucei [Poliak 2010]

Reaction and mechanism:
- L-cysteine + acceptor = L-alanine + S-sulfanyl-acceptor (enzyme NifS4 is involved in formation of the Mo-S ligand of Moco. It mobilizes sulfur by formation of a protein-bound persulfide intermediate and transfers this sulfur further to Moco. Moco is sulfurated before the insertion into xanthine dehydrogenase, while it is bound to XdhC); Rhodobacter capsulatus [Neumann 2007]
- L-cysteine + acceptor = L-alanine + S-sulfanyl-acceptor (mechanism); Escherichia coli, Azotobacter vinelandii, Bacteria, Dickeya chrysanthemi [Mihara 2002a, Frazzon 2003, Loiseau 2003, Mihara 2002b, Zheng 1993, Zheng 1994]

Natural substrates and products:
- IscS plays a significant and specific role at the top of a potentially broad sulfur transfer cascade that is required for the biosynthesis of thiamine, NAD, [Fe-S] clusters and thionucleosides; Escherichia coli, Escherichia coli MC1061 [Lauhon 2000]
- NifS4 is involved in the formation of the Mo=S ligand of molybdenum cofactor. NifS4 mobilizes sulfur from L-cysteine by formation of a protein-bound persulfide intermediate and transfers this sulfur further to molybdenum cofactor. Molybdenum cofactor is sulfurated before the insertion into XDH, while it is bound to XdhC; Rhodobacter capsulatus [Neumann 2007]
- SufA is able to bind sulfur atoms provided by the SufS-SufE complex; Escherichia coli [Sendra 2007]
- SufS and SufE proteins interact with the SufBCD protein complex to facilitate sulfur liberation from cysteine and donation for Fe-S cluster assembly; Escherichia coli [Layer 2007]
- [2Fe-2S]-ferredoxin interacts directly with the enzyme; Escherichia coli [Kim 2013a]
- acts as sulfurtransferase in biosynthesis of 4-thiouridine in tRNA; Escherichia coli, Escherichia coli MC1061 [Lauhon 2000]
- cysteine desulfurase is required for the proper post-translational modification of the lipoamide-containing mitochondrial subproteome in yeast; Saccharomyces cerevisiae [Onder 2006]
- cysteine desulfurase participates in the biosynthesis of the iron-molybdenum cofactor of nitrogenase as the major provider of Fe-S clusters, but it is not essential to synthesize active nitrogenase; Klebsiella pneumoniae [Zhao 2007]
- cysteine desulfurase together with L-cysteine can efficiently repair the nitric oxide-modified ferredoxin [2Fe-2S] cluster and the iron center in the dinitroxyl iron complex may be recycled for the reassembly of iron-sulfur clusters in proteins; Escherichia coli [Yang 2002]
- enzyme NifS4 is involved in formation of the Mo-S ligand of Moco. It mobilizes sulfur by formation of a protein-bound persulfide intermediate and transfers this sulfur further to Moco. Moco is sulfurated before the insertion into xanthine dehydrogenase, while it is bound to XdhC; Rhodobacter capsulatus [Neumann 2007]
- enzyme catalyzes the formation of Fe-S clusters in a component protein of nitrogenase in the presence of cysteine and ferrous iron in vitro; Azotobacter vinelandii [Mihara 2002a]
- enzyme contributes to the biotin synthase reaction, probably by supplying sulfur to the BioB protein; Escherichia coli [Kiyasu 2000]
- enzyme is involved in selenoprotein biosynthesis; Escherichia coli, Azotobacter vinelandii [Mihara 2002a]
- enzyme is involved in the iron-sulfur cluster assembly; Acidithiobacillus ferrooxidans [Zeng 2007]
- enzyme is required for synthesis of both mitochondrial and cytosolic Fe/S proteins, biosynthesis of Fe/S clusters is initiated in the mitochondrial matrix by the cysteine desulfurase Nfs1p, which provides elemental sulfur for biogenesis; Saccharomyces cerevisiae [Kispal 1999]
- enzyme participates in biotin synthase reaction, probably by supplying sulfur to the iron-sulfur cluster of biotin synthase; Klebsiella pneumoniae, Klebsiella pneumoniae M5a1 [Kiyasu 2000]
- enzyme participates in the biosynthesis of the nitrogenase metalloclusters by providing the inorganic sulfur required for Fe-S core formation; Azotobacter vinelandii [Zheng 1994]
- enzyme serves as a selenide delivery protein for the in vitro biosynthesis of selenophosphate; Azotobacter vinelandii [Lacourciere 1998]
- facilitates the formation of the iron-sulfur cluster of ferredoxin in vitro; Escherichia coli [Kurihara 2003]
- functions as scaffold for the assembly of [Fe-S] prior to their incorporation into apoproteins; Cryptosporidium parvum [LaGier 2003]
- involved in biosynthesis of 2-thiouridine; Escherichia coli [Kambampati 2003]
- involved in biosynthesis of thionucleosides; Escherichia coli, Salmonella enterica [Lauhon 2002, Nilsson 2002]
- involved in the mobilization of iron or sulfur required for metallocluster formation; Azotobacter vinelandii [Zheng 1993]
- involved in the production of sulfur for the mormation of iron-sulfur clusters; Ruminococcus flavefaciens [Kirby 1998]
- involved in thiamine biosynthesis, molybdopterin biosynthesis and tRNA modification; Escherichia coli [Mihara 2002a]
- isc genes are involved in the formation of Fe-S clusters in various Fe-S proteins; Haemophilus influenzae, Escherichia coli, Pseudomonas aeruginosa [Mihara 2002a]
- provides sulfur for [Fe-S] cluster synthesis via its cysteine desulfurase activity for the following enzymes: NADH dehydrogenase, succinate dehydrogenase, glutamate synthase, aconitase B, 6-phophogluconate dehydratase, fumarase A, isocitrate dehydrogenase; Escherichia coli [Schwartz 2000]
- substrate specificity similar to that of Escherichia coli IscS; Streptomyces lividans [You 2007]
- the enzyme Lecsl has both cysteine sulfoxide lyase and cysteine desulfurase activity; Lentinula edodes [Liu 2015]
- the enzyme is involved in Fe-S cluster assembly in haloarchaea; Haloferax volcanii, Haloferax volcanii DSM 3757 [Zafrilla 2010]
- the synthesis of 4-thiouridine and 5-methylaminomethyl-2-thiouridine occurs by a transfer of sulfur from enzyme IscS via various proteins to the target nucleoside in the tRNA, and no iron-sulfur cluster protein participates, whereas the synthesis of 2-thiocytidine and N6-(4-hydroxyisopentenyl)-2-methylthioadenosine is dependent on iron-sulfur cluster proteins, whose formation and maintenance depend on IscS; Salmonella enterica [Lundgren 2006]
- uridine phosphorylase (UPase) and cytidine deaminase (CDA) are significantly down-regulated in the iscS mutant, the expression level of the protein complex YeiT-YeiA is decreased in the iscS mutant, iscS plays an essential role in the expression of pyrimidine metabolism genes and provides a clue to the potential relationship between iscS and global gene regulation; Escherichia coli [Mihara 2008]
- L-cysteine + [enzyme]-cysteine -> L-alanine + [enzyme]-S-sulfanylcysteine; Escherichia coli, Azotobacter vinelandii, Synechocystis sp., Synechocystis sp. PCC6714, Bacteria, Escherichia coli MC1061, Dickeya chrysanthemi, Escherichia coli TG1, Salmonella enterica, Ruminococcus flavefaciens [Mihara 2002a, Cupp-Vickery 2003, Frazzon 2003, Kambampati 2003, Kato 2000, Lacourciere 1998, Lauhon 2000, Loiseau 2003, Mihara 2002b, Zheng 1993, Mihara 2000, Nilsson 2002, Outten 2003, Yang 2002, Zheng 1994, Kurihara 2003, Kirby 1998, Kim 2013a]
- L-cysteine + acceptor -> L-alanine + S-sulfanyl-acceptor; Saccharomyces cerevisiae, Mycobacterium tuberculosis, Mycobacterium tuberculosis Rv3025c, Trypanosoma brucei, Escherichia coli, Agrobacterium tumefaciens, Mycoplasma pneumoniae, Bacillus subtilis, Lentinula edodes [Terali 2013, Rybniker 2014, Kovarova 2014, Kim 2013b, Pandey 2013, Bhubhanil 2014, Grosshennig 2016, Blauenburg 2016, Liu 2015]
- L-cysteine + enzyme-cysteine -> L-alanine + enzyme-S-sulfanylcysteine (involved in the formation of Fe-S proteins); Saccharomyces cerevisiae [Muhlenhoff 2004]
- L-cysteine + IscS -> L-alanine + IscS-SSH; Escherichia coli, Escherichia coli MC1061 [Lauhon 2004]
- L-cysteine + MOC3 protein -> L-alanine + S-sulfanyl-MOC3 protein; Homo sapiens [Marelja 2013]
- L-cysteine + RhdA -> L-alanine + RhdA-SSH; Escherichia coli [Forlani 2005]
- L-cysteine + Slr0077 -> L-alanine + Slr0077-SSH; Synechocystis sp. [Kessler 2004]
- L-cysteine + SufE -> L-alanine + S-sulfanyl-SufE; Escherichia coli [Singh 2013]
- L-cysteine + SufS -> L-alanine + SufS-SSH; Synechocystis sp. [Tirupati 2004, Behshad 2004]
- L-cysteine -> L-alanine + sulfur (DndA is able to directly activate apo-Fe DndC for its reconstitution as a fully functional [4Fe-4S] cluster protein (DndC) with unambiguously demonstrated ATP pyrophosphatase activity); Streptomyces lividans [You 2007]

References:
[Kiyasu 2000] Kiyasu, T.; Asakura, A.; Nagahashi, Y.; Hoshino, T. Contribution of cysteine desulfurase (NifS protein) to the biotin synthase reaction of Escherichia coli (2000), J. Bacteriol., 182, 2879-2885.
[Mihara 2002a] Mihara, H.; Esaki, N. Bacterial cysteine desulfurases: their function and mechanisms (2002), Appl. Microbiol. Biotechnol., 60, 12-23.
[Cupp-Vickery 2003] Cupp-Vickery, J.R.; Urbina, H.; Vickery, L.E. Crystal structure of IscS, a cysteine desulfurase from Escherichia coli (2003), J. Mol. Biol., 330, 1049-1059.
[Lima 2002] Lima, C.D. Analysis of the E. coli NifS CsdB protein at 2.0 A reveals the structural basis for perselenide and persulfide intermediate formation (2002), J. Mol. Biol., 315, 1199-1208.
[Leon 2002] Leon, S.; Touraine, B.; Briat, J.F.; Lobreaux, S. The AtNFS2 gene from Arabidopsis thaliana encodes a NifS-like plastidial cysteine desulphurase (2002), Biochem. J., 366, 557-564.
[Frazzon 2003] Frazzon, J.; Dean, D.R. Formation of iron-sulfur clusters in bacteria: an emerging field in bioinorganic chemistry (2003), Curr. Opin. Chem. Biol., 7, 166-173.
[Kambampati 2003] Kambampati, R.; Lauhon, C.T. MnmA and IscS are required for in vitro 2-thiouridine biosynthesis in Escherichia coli (2003), Biochemistry, 42, 1109-1117.
[Kato 2000] Kato, S.; Mihara, H.; Kurihara, T.; Yoshimura, T.; Esaki, N. Gene cloning, purification, and characterization of two cyanobacterial NifS homologs driving iron-sulfur cluster formation (2000), Biosci. Biotechnol. Biochem., 64, 2412-2419.
[Kispal 1999] Kispal, G.; Csere, P.; Prohl, C.; Lill, R. The mitochondrial proteins Atm1p and Nfs1p are essential for biogenesis of cytosolic Fe/S proteins (1999), EMBO J., 18, 3981-3989.
[Lacourciere 1998] Lacourciere, G.M.; Stadtman, T.C. The NIFS protein can function as a selenide delivery protein in the biosynthesis of selenophosphate (1998), J. Biol. Chem., 273, 30921-30926.
[Land 1998] Land, T.; Rouault, T.A. Targeting of a human iron-sulfur cluster assembly enzyme, nifs, to different subcellular compartments is regulated through alternative AUG utilization (1998), Mol. Cell, 2, 807-815.
[Lauhon 2002] Lauhon, C.T. Requirement for IscS in biosynthesis of all thionucleosides in Escherichia coli (2002), J. Bacteriol., 184, 6820-6829.
[Lauhon 2000] Lauhon, C.T.; Kambampati, R. The iscS gene in Escherichia coli is required for the biosynthesis of 4-thiouridine, thiamin, and NAD (2000), J. Biol. Chem., 275, 20096-20103.
[Loiseau 2003] Loiseau, L.; Ollagnier-de-Choudens, S.; Nachin, L.; Fontecave, M.; Barras, F. Biogenesis of Fe-S cluster by the bacterial Suf system: SufS and SufE form a new type of cysteine desulfurase (2003), J. Biol. Chem., 278, 38352-38359.
[Mihara 2002b] Mihara, H.; Fujii, T.; Kato, S.; Kurihara, T.; Hata, Y.; Esaki, N. Structure of external aldimine of Escherichia coli CsdB, an IscS/NifS homolog: implications for its specificity toward selenocysteine (2002), J. Biochem., 131, 679-685.
[Zheng 1993] Zheng, L.; White, R.H.; Cash, V.L.; Jack, R.F.; Dean, D.R. Cysteine desulfurase activity indicates a role for NIFS in metallocluster biosynthesis (1993), Proc. Natl. Acad. Sci. USA, 90, 2754-2758.
[Mihara 2000] Mihara, H.; Kurihara, T.; Yoshimura, T.; Esaki, N. Kinetic and mutational studies of three NifS homologs from Escherichia coli: mechanistic difference between L-cysteine desulfurase and L-selenocysteine lyase reactions (2000), J. Biochem., 127, 559-567.
[Nilsson 2002] Nilsson, K.; Lundgren, H.K.; Hagervall, T.G.; Bjork, G.R. The cysteine desulfurase IscS is required for synthesis of all five thiolated nucleosides present in tRNA from Salmonella enterica serovar typhimurium (2002), J. Bacteriol., 184, 6830-6835.
[Outten 2003] Outten, F.W.; Wood, M.J.; Munoz, F.M.; Storz, G. The SufE protein and the SufBCD complex enhance SufS cysteine desulfurase activity as part of a sulfur transfer pathway for Fe-S cluster assembly in Escherichia coli (2003), J. Biol. Chem., 278, 45713-45719.
[Yang 2002] Yang, W.; Rogers, P.A.; Ding, H. Repair of nitric oxide-modified ferredoxin [2Fe-2S] cluster by cysteine desulfurase (IscS) (2002), J. Biol. Chem., 277, 12868-12873.
[Zheng 1994] Zheng, L.; White, R.H.; Cash, V.L.; Dean, D.R. Mechanism for the desulfurization of L-cysteine catalyzed by the nifS gene product (1994), Biochemistry, 33, 4714-4720.
[Schwartz 2000] Schwartz, C.J.; Djaman, O.; Imlay, J.A.; Kiley, P.J. The cysteine desulfurase, IscS, has a major role in in vivo Fe-S cluster formation in Escherichia coli (2000), Proc. Natl. Acad. Sci. USA, 97, 9009-9014.
[Kurihara 2003] Kurihara, T.; Mihara, H.; Kato, S.; Yoshimura, T.; Esaki, N. Assembly of iron-sulfur clusters mediated by cysteine desulfurases, IscS, CsdB and CSD, from Escherichia coli (2003), Biochim. Biophys. Acta, 1647, 303-309.
[LaGier 2003] LaGier, M.J.; Tachezy, J.; Stejskal, F.; Kutisova, K.; Keithly, J.S. Mitochondrial-type iron-sulfur cluster biosynthesis genes (IscS and IscU) in the apicomplexan Cryptosporidium parvum (2003), Microbiology, 149, 3519-3530.
[Kirby 1998] Kirby, J.; Wright, F.; Flint, H.J. A cysteine desulphurase gene from the cellulolytic rumen anaerobe Ruminococcus flavefaciens (1998), Biochim. Biophys. Acta, 1368, 233-237.
[Kessler 2004] Kessler, D. Slr0077 of Synechocystis has cysteine desulfurase as well as cystine lyase activity (2004), Biochem. Biophys. Res. Commun., 320, 571-577.
[Tirupati 2004] Tirupati, B.; Vey, J.L.; Drennan, C.L.; Bollinger, J.M.jr. Kinetic and structural characterization of Slr0077/SufS, the essential cysteine desulfurase from Synechocystis sp. PCC 6803 (2004), Biochemistry, 43, 12210-12219.
[Behshad 2004] Behshad, E.; Parkin, S.E.; Bollinger, J.M.jr. Mechanism of cysteine desulfurase Slr0387 from Synechocystis sp. PCC 6803: Kinetic analysis of cleavage of the persulfide intermediate by chemical reductants (2004), Biochemistry, 43, 12220-12226.
[Adam 2006] Adam, A.C.; Bornhövd, C.; Prokisch, H.; Neupert, W.; Hell, K. the Nfs1 interacting protein Isd11 has an essential role in Fe/S cluster biogenesis in mitochondria (2006), EMBO J., 25, 174-183.
[Forlani 2005] Forlani, F.; Cereda, A.; Freuer, A.; Nimtz, M.; Leimkühler, S.; Pagani, S. The cysteine-desulfurase IscS promotes the production of the rhodanese RhdA in the persulfurated form (2005), FEBS Lett., 579, 6786-6790.
[Nakai 2004] Nakai, Y.; Umeda, N.; Suzuki, T.; Nakai, M.; Hayashi, H.; Watanabe, K.; Kagamiyama, H. Yeast Nfs1p is involved in thio-modification of both mitochondrial and cytoplasmic tRNAs (2004), J. Biol. Chem., 279, 12363-12368.
[Lauhon 2004] Lauhon, C.T.; Skovran, E.; Urbina, H.D.; Downs, D.M.; Vickery, L.E. Substitutions in an active site loop of Escherichia coli IscS result in specific defects in Fe-S cluster and thionucleoside biosynthesis in vivo (2004), J. Biol. Chem., 279, 19551-19558.
[Muhlenhoff 2004] Muhlenhoff, U.; Balk, J.; Richhardt, N.; Kaiser, J.T.; Sipos, K.; Kispal, G.; Lill, R. Functional characterization of the eukaryotic cysteine desulfurase Nfs1p from Saccharomyces cerevisiae (2004), J. Biol. Chem., 279, 36906-36915.
[Liew 2005] Liew, Y.F.; Shaw, N.S. Mitochondrial cysteine desulfurase iron-sulfur cluster S and aconitase are post-transcriptionally regulated by dietary iron in skeletal muscle of rats (2005), J. Nutr., 135, 2151-2158.
[Rojas 2005] Rojas, D.M.; Vasquez, C.C. Sensitivity to potassium tellurite of Escherichia coli cells deficient in CSD, CsdB and IscS cysteine desulfurases (2005), Res. Microbiol., 156, 465-471.
[Canal 2007] Canal, F.; Fosset, C.; Chauveau, M.J.; Drapier, J.C.; Bouton, C. Regulation of the cysteine desulfurase Nfs1 and the scaffold protein IscU in macrophages stimulated with interferon-gamma and lipopolysaccharide (2007), Arch. Biochem. Biophys., 465, 282-292.
[You 2007] You, D.; Wang, L.; Yao, F.; Zhou, X.; Deng, Z. A novel DNA modification by sulfur: DndA is a NifS-like cysteine desulfurase capable of assembling DndC as an iron-sulfur cluster protein in Streptomyces lividans (2007), Biochemistry, 46, 6126-6133.
[Neumann 2007] Neumann, M.; Stoecklein, W.; Walburger, A.; Magalon, A.; Leimkuehler, S. Identification of a Rhodobacter capsulatus L-cysteine desulfurase that sulfurates the molybdenum cofactor when bound to XdhC and before its insertion into xanthine dehydrogenase (2007), Biochemistry, 46, 9586-9595.
[Zeng 2007] Zeng, J.; Zhang, Y.; Liu, Y.; Zhang, X.; Xia, L.; Liu, J.; Qiu, G. Expression, purification and characterization of a cysteine desulfurase, IscS, from Acidithiobacillus ferrooxidans (2007), Biotechnol. Lett., 29, 1983-1990.
[Lundgren 2006] Lundgren, H.K.; Bjoerk, G.R. Structural alterations of the cysteine desulfurase IscS of Salmonella enterica serovar Typhimurium reveal substrate specificity of IscS in tRNA thiolation (2006), J. Bacteriol., 188, 3052-3062.
[Li 2006] Li, K.; Tong, W.H.; Hughes, R.M.; Rouault, T.A. Roles of the mammalian cytosolic cysteine desulfurase, ISCS, and scaffold protein, ISCU, in iron-sulfur cluster assembly (2006), J. Biol. Chem., 281, 12344-12351.
[Fosset 2006] Fosset, C.; Chauveau, M.J.; Guillon, B.; Canal, F.; Drapier, J.C.; Bouton, C. RNA silencing of mitochondrial m-Nfs1 reduces Fe-S enzyme activity both in mitochondria and cytosol of mammalian cells (2006), J. Biol. Chem., 281, 25398-25406.
[Ye 2006] Ye, H.; Abdel-Ghany, S.E.; Anderson, T.D.; Pilon-Smits, E.A.; Pilon, M. CpSufE activates the cysteine desulfurase CpNifS for chloroplastic Fe-S cluster formation (2006), J. Biol. Chem., 281, 8958-8969.
[Layer 2007] Layer, G.; Gaddam, S.A.; Ayala-Castro, C.N.; Ollagnier-de Choudens, S.; Lascoux, D.; Fontecave, M.; Outten, F.W. SufE transfers sulfur from SufS to SufB for iron-sulfur cluster assembly (2007), J. Biol. Chem., 282, 13342-13350.
[Zhao 2007] Zhao, D.; Curatti, L.; Rubio, L.M. Evidence for nifU and nifS participation in the biosynthesis of the iron-molybdenum cofactor of nitrogenase (2007), J. Biol. Chem., 282, 37016-37025.
[Biederbick 2006] Biederbick, A.; Stehling, O.; Roesser, R.; Niggemeyer, B.; Nakai, Y.; Elsaesser, H.P.; Lill, R. Role of human mitochondrial Nfs1 in cytosolic iron-sulfur protein biogenesis and iron regulation (2006), Mol. Cell. Biol., 26, 5675-5687.
[Onder 2006] Onder, O.; Yoon, H.; Naumann, B.; Hippler, M.; Dancis, A.; Daldal, F. Modifications of the lipoamide-containing mitochondrial subproteome in a yeast mutant defective in cysteine desulfurase (2006), Mol. Cell. Proteomics, 5, 1426-1436.
[Van Hoewyk 2007] Van Hoewyk, D.; Abdel-Ghany, S.E.; Cohu, C.M.; Herbert, S.K.; Kugrens, P.; Pilon, M.; Pilon-Smits, E.A. Chloroplast iron-sulfur cluster protein maturation requires the essential cysteine desulfurase CpNifS (2007), Proc. Natl. Acad. Sci. USA, 104, 5686-5691.
[Mihara 2008] Mihara, H.; Hidese, R.; Yamane, M.; Kurihara, T.; Esaki, N. The iscS gene deficiency affects the expression of pyrimidine metabolism genes (2008), Biochem. Biophys. Res. Commun., 372, 407-411.
[Wu 2008] Wu, G.; Li, P.; Wu, X. Regulation of Escherichia coli IscS desulfurase activity by ferrous iron and cysteine (2008), Biochem. Biophys. Res. Commun., 374, 399-404.
[Sendra 2007] Sendra, M.; Ollagnier de Choudens, S.; Lascoux, D.; Sanakis, Y.; Fontecave, M. The SUF iron-sulfur cluster biosynthetic machinery: sulfur transfer from the SUFS-SUFE complex to SUFA (2007), FEBS Lett., 581, 1362-1368.
[Behshad 2009] Behshad, E.; Bollinger, J.M. Kinetic analysis of cysteine desulfurase CD0387 from Synechocystis sp. PCC 6803: formation of the persulfide intermediate (2009), Biochemistry, 48, 12014-12023.
[Poliak 2010] Poliak, P.; Van Hoewyk, D.; Obornik, M.; Zikova, A.; Stuart, K.D.; Tachezy, J.; Pilon, M.; Lukes, J. Functions and cellular localization of cysteine desulfurase and selenocysteine lyase in Trypanosoma brucei (2010), FEBS J., 277, 383-393.
[Zhang 2010] Zhang, W.; Urban, A.; Mihara, H.; Leimkuehler, S.; Kurihara, T.; Esaki, N. IscS functions as a primary sulfur-donating enzyme by interacting specifically with MoeB and MoaD in the biosynthesis of molybdopterin in Escherichia coli (2010), J. Biol. Chem., 285, 2302-2308.
[Adinolfi 2009] Adinolfi, S.; Iannuzzi, C.; Prischi, F.; Pastore, C.; Iametti, S.; Martin, S.R.; Bonomi, F.; Pastore, A. Bacterial frataxin CyaY is the gatekeeper of iron-sulfur cluster formation catalyzed by IscS (2009), Nat. Struct. Mol. Biol., 16, 390-396.
[WU 2008] WU, A.; ZHANG, Y.; ZHENG, C.; DAI, Y.; LIU, Y.; ZENG, J.; GU, G.; LIU, J. Purification and enzymatic characteristics of cysteine desulfurase, IscS, in Acidithiobacillus ferrooxidans ATCC 23270 (2008), Trans. Nonferrous Met. Soc. China, 18, 1450-1457.
[Hidese 2011] Hidese, R.; Mihara, H.; Esaki, N. Bacterial cysteine desulfurases: versatile key players in biosynthetic pathways of sulfur-containing biofactors (2011), Appl. Microbiol. Biotechnol., 91, 47-61.
[Pandey 2012] Pandey, A.; Golla, R.; Yoon, H.; Dancis, A.; Pain, D. Persulfide formation on mitochondrial cysteine desulfurase: enzyme activation by a eukaryote-specific interacting protein and Fe-S cluster synthesis (2012), Biochem. J., 448, 171-187.
[Selbach 2010] Selbach, B.; Earles, E.; Dos Santos, P.C. Kinetic analysis of the bisubstrate cysteine desulfurase SufS from Bacillus subtilis (2010), Biochemistry, 49, 8794-8802.
[Yamanaka 2013] Yamanaka, Y.; Zeppieri, L.; Nicolet, Y.; Marinoni, E.N.; de Oliveira, J.S.; Odaka, M.; Dean, D.R.; Fontecilla-Camps, J.C. Crystal structure and functional studies of an unusual L-cysteine desulfurase from Archaeoglobus fulgidus (2013), Dalton Trans., 42, 3092-3099.
[Albrecht 2011] Albrecht, A.G.; Peuckert, F.; Landmann, H.; Miethke, M.; Seubert, A.; Marahiel, M.A. Mechanistic characterization of sulfur transfer from cysteine desulfurase SufS to the iron-sulfur scaffold SufU in Bacillus subtilis (2011), FEBS Lett., 585, 465-470.
[Kim 2013a] Kim, J.H.; Frederick, R.O.; Reinen, N.M.; Troupis, A.T.; Markley, J.L. [2Fe-2S]-Ferredoxin binds directly to cysteine desulfurase and supplies an electron for iron-sulfur cluster assembly but is displaced by the scaffold protein or bacterial frataxin (2013), J. Am. Chem. Soc., 135, 8117-8120.
[Turowski 2012] Turowski, V.R.; Busi, M.V.; Gomez-Casati, D.F. Structural and functional studies of the mitochondrial cysteine desulfurase from Arabidopsis thaliana (2012), Mol. Plant, 5, 1001-1010.
[Chen 2012] Chen, F.; Zhang, Z.; Lin, K.; Qian, T.; Zhang, Y.; You, D.; He, X.; Wang, Z.; Liang, J.; Deng, Z.; Wu, G. Crystal structure of the cysteine desulfurase DndA from Streptomyces lividans which is involved in DNA phosphorothioation (2012), PLoS ONE, 7, e36635.
[Marelja 2013] Marelja, Z.; Mullick Chowdhury, M.; Dosche, C.; Hille, C.; Baumann, O.; Loehmannsroeben, H.G.; Leimkuehler, S. The L-cysteine desulfurase NFS1 is localized in the cytosol where it provides the sulfur for molybdenum cofactor biosynthesis in humans (2013), PLoS ONE, 8, e60869.
[Song 2012] Song, J.Y.; Marszalek, J.; Craig, E.A. Cysteine desulfurase Nfs1 and Pim1 protease control levels of Isu, the Fe-S cluster biogenesis scaffold (2012), Proc. Natl. Acad. Sci. USA, 109, 10370-10375.
[Kim 2012] Kim, J.H.; Tonelli, M.; Markley, J.L. Disordered form of the scaffold protein IscU is the substrate for iron-sulfur cluster assembly on cysteine desulfurase (2012), Proc. Natl. Acad. Sci. USA, 109, 454-459.
[Zafrilla 2010] Zafrilla, B.; Martinez-Espinosa, R.M.; Esclapez, J.; Perez-Pomares, F.; Bonete, M.J. SufS protein from Haloferax volcanii involved in Fe-S cluster assembly in haloarchaea (2010), Biochim. Biophys. Acta, 1804, 1476-1482.
[Hidese 2014] Hidese, R.; Inoue, T.; Imanaka, T.; Fujiwara, S. Cysteine desulphurase plays an important role in environmental adaptation of the hyperthermophilic archaeon Thermococcus kodakarensis (2014), Mol. Microbiol., 93, 331-345.
[Terali 2013] Terali, K.; Beavil, R.L.; Pickersgill, R.W.; van der Giezen, M. The effect of the adaptor protein Isd11 on the quaternary structure of the eukaryotic cysteine desulphurase Nfs1 (2013), Biochem. Biophys. Res. Commun., 440, 235-240.
[Rybniker 2014] Rybniker, J.; Pojer, F.; Marienhagen, J.; Kolly, G.S.; Chen, J.M.; van Gumpel, E.; Hartmann, P.; Cole, S.T. The cysteine desulfurase IscS of Mycobacterium tuberculosis is involved in iron-sulfur cluster biogenesis and oxidative stress defence (2014), Biochem. J., 459, 467-478.
[Dai 2015] Dai, Y.; Kim, D.; Dong, G.; Busenlehner, L.S.; Frantom, P.A.; Outten, F.W. SufE D74R substitution alters active site loop dynamics to further enhance SufE interaction with the SufS cysteine desulfurase (2015), Biochemistry, 54, 4824-4833.
[Kovarova 2014] Kovarova, J.; Horakova, E.; Changmai, P.; Vancova, M.; Luke?, J. Mitochondrial and nucleolar localization of cysteine desulfurase Nfs and the scaffold protein Isu in Trypanosoma brucei (2014), Eukaryot. Cell, 13, 353-362.
[Kim 2013b] Kim, S.; Park, S. Structural changes during cysteine desulfurase CsdA and sulfur acceptor CsdE interactions provide insight into the trans-persulfuration (2013), J. Biol. Chem., 288, 27172-27180.
[Singh 2013] Singh, H.; Dai, Y.; Outten, F.W.; Busenlehner, L.S. Escherichia coli SufE sulfur transfer protein modulates the SufS cysteine desulfurase through allosteric conformational dynamics (2013), J. Biol. Chem., 288, 36189-36200.
[Pandey 2013] Pandey, A.; Gordon, D.M.; Pain, J.; Stemmler, T.L.; Dancis, A.; Pain, D. Frataxin directly stimulates mitochondrial cysteine desulfurase by exposing substrate-binding sites, and a mutant Fe-S cluster scaffold protein with frataxin-bypassing ability acts similarly (2013), J. Biol. Chem., 288, 36773-36786.
[Bhubhanil 2014] Bhubhanil, S.; Niamyim, P.; Sukchawalit, R.; Mongkolsuk, S. Cysteine desulphurase-encoding gene sufS2 is required for the repressor function of RirA and oxidative resistance in Agrobacterium tumefaciens (2014), Microbiology, 160, 79-90.
[Grosshennig 2016] Grosshennig, S.; Ischebeck, T.; Gibhardt, J.; Busse, J.; Feussner, I.; Stuelke, J. Hydrogen sulfide is a novel potential virulence factor of Mycoplasma pneumoniae: characterization of the unusual cysteine desulfurase/desulfhydrase HapE (2016), Mol. Microbiol., 100, 42-54.
[Blauenburg 2016] Blauenburg, B.; Mielcarek, A.; Altegoer, F.; Fage, C.D.; Linne, U.; Bange, G.; Marahiel, M.A. Crystal structure of Bacillus subtilis cysteine desulfurase SufS and its dynamic interaction with frataxin and scaffold protein SufU (2016), PLoS ONE, 11, e0158749.
[Liu 2015] Liu, Y.; Lei, X.Y.; Chen, L.F.; Bian, Y.B.; Yang, H.; Ibrahim, S.A.; Huang, W. A novel cysteine desulfurase influencing organosulfur compounds in Lentinula edodes (2015), Sci. Rep., 5, 10047.
[Wang 2017] Wang, Y.; Liu, Q.; Zhou, H.; Chen, X. Expression, purification and function of cysteine desulfurase from Sulfobacillus acidophilus TPY isolated from deep-sea hydrothermal vent (2017), 3 Biotech, 7, 360 .
[Dunkle 2020] Dunkle, J.; Bruno, M.; Frantom, P. Structural evidence for a latch mechanism regulating access to the active site of SufS-family cysteine desulfurases (2020), Acta Crystallogr. Sect. D, 76, 291-301 .
[Banerjee 2017] Banerjee, M.; Chakravarty, D.; Ballal, A. Molecular basis of function and the unusual antioxidant activity of a cyanobacterial cysteine desulfurase (2017), Biochem. J., 474, 2435-2447 .
[Cai 2017] Cai, K.; Tonelli, M.; Frederick, R.O.; Markley, J.L. Human mitochondrial ferredoxin 1 (FDX1) and ferredoxin 2 (FDX2) both bind cysteine desulfurase and donate electrons for iron-sulfur cluster biosynthesis (2017), Biochemistry, 56, 487-499 .
[Dunkle 2019] Dunkle, J.A.; Bruno, M.R.; Outten, F.W.; Frantom, P.A. Structural evidence for dimer-interface-driven regulation of the type II cysteine desulfurase, SufS (2019), Biochemistry, 58, 687-696 .
[Wang 2019] Wang, J.; Guo, X.; Li, H.; Qi, H.; Qian, J.; Yan, S.; Shi, J.; Niu, W. Hydrogen sulfide from cysteine desulfurase, not 3-mercaptopyruvate sulfurtransferase, contributes to sustaining cell growth and bioenergetics in E. coli under anaerobic conditions (2019), Front. Microbiol., 10, 2357 .
[Giordano 2018] Giordano, N.; Hastie, J.; Smith, A.; Foss, E.; Gutierrez-Munoz, D.; Carlson, P.J. Cysteine desulfurase IscS2 plays a role in oxygen resistance in Clostridium difficile (2018), Infect. Immun., 86, e00326 .
[Wen 2019] Wen, Y.; Chen, Y.; Li, L.; Xu, M.; Tan, Y.; Li, Y.; Wang, C.; Chen, Q.; Kuang, X.; Wu, Y. Localization and characterization of a putative cysteine desulfurase in Chlamydia psittaci (2019), J. Cell. Biochem., 120, 4409-4422 .
[Liu 2020] Liu, L.; Jiang, S.; Xing, M.; Chen, C.; Lai, C.; Li, N.; Liu, G.; Wu, D.; Gao, H.; Hong, L.; Tan, P.; Chen, S.; Deng, Z.; Wu, G.; Wang, L. Structural analysis of an L-cysteine desulfurase from an Ssp DNA phosphorothioation system (2020), mBio, 11, e00488 .